Pathway figure: Possible mechanism of action through DAF-16 signalling pathway in C
Paper: Nobiletin Delays Aging and Enhances Stress Resistance of Caenorhabditis elegans. Xueyan Yang, et al. Int J Mol Sci. 2020 Jan;21(1):341. PMC6981590, F10
Text mining of the figure suggests these Caenorhabditis elegans genes: daf-16, hsf-1, sir-2.1, gst-4

Caption: A possible mechanism of action through DAF-16 signalling pathway in C. elegans representing molecular targets for modulation by NOB.
